A lipid-related gene of Saccharomyces cerevisiae S288c (LIPID MAPS Proteome Database).

EC Number: 2.7.7.9
KEGG pathways: Amino sugar and nucleotide sugar metabolism; Biosynthesis of secondary metabolites; Galactose metabolism; Metabolic pathways; Nucleotide sugar biosynthesis, glucose => UDP-glucose; Pentose and glucuronate interconversions; Starch and sucrose metabolism
BioCyc pathways: UDP-glucose biosynthesis; dolichyl glucosyl phosphate biosynthesis
Reactome pathways: Biological oxidations; Disease; Formation of the active cofactor, UDP-glucuronate; Glucose metabolism; Glucuronidation; Glycogen storage diseases; Glycogen synthesis; Metabolism; Metabolism of carbohydrates; Myoclonic epilepsy of Lafora; Phase II conjugation
GO function: UTP:glucose-1-phosphate uridylyltransferase activity (IMP); metal ion binding (IEA); uridylyltransferase activity (IDA)
GO process: (1->6)-beta-D-glucan biosynthetic process (IMP); UDP-glucose metabolic process (IMP); glycogen biosynthetic process (IMP); trehalose biosynthetic process (IGI)
Domains: Nucleotide-diphospho-sugar transferases; UDPGP_trans; UTP--glucose-1-phosphate uridylyltransferase family

This is UGP1, UTP glucose-1-phosphate uridylyltransferase (Saccharomyces cerevisiae S288c).